EC 3.2.1.4: cellulase (BRENDA) (part 31 of 49)
Reaction: endohydrolysis of (1->4)-beta-D-glucosidic linkages in cellulose, lichenin and cereal beta-D-glucans

Molecular weight (continued):
- 78100 Da (x * 78100, SDS-PAGE); Trichoderma koningii [Ge 2015]
- 80000 Da (x * 80000, SDS-PAGE); Bacillus sp. (in: Bacteria), Bacillus vallismortis [Kim 2005, Gaur 2015]
- 82000 Da (1 * 82000, SDS-PAGE); Niallia circulans [Kim 1995]
- 82000 Da (3 intensive bands are detected. The band sizes are 82, 65, and 50 kDa, SDS-PAGE, CEL9A-82 may be a highly glycosylated form of CEL9A-65); Corbicula japonica [Sakamoto 2008]
- 83000 Da (endoglucanase I, equilibrium sedimentation); Acetivibrio thermocellus [Ng 1988]
- 85000 Da; Pseudomonas putida [Hilterhaus 2008]
- 89000 Da (SDS-PAGE); Caecomyces sp. CR4 [Matsui 2008]
- 92000 Da (SDS-PAGE); Bacillus sp. (in: Bacteria) [Fukumori 1985]
- 93000 Da (endoglucanase fraction ES2U3C2, gel filtration); Neocallimastix frontalis [Wood 1995]
- 93800 Da (x * 93800, calculation from nucleotide sequence); Ruminiclostridium cellulolyticum [Gaudin 2000]
- 94000 Da (1 * 94000, endoglucanase E1, SDS-PAGE); Thermobifida fusca [Robson 1989]
- 94000 Da (endoglucanase I, non-denaturing PAGE); Acetivibrio thermocellus [Ng 1988]
- 94000 Da (x * 94000, SDS-PAGE); Desulfurococcaceae archaeon EBI-244 [Graham 2011]
- 94000 Da (x * 94000, recombinant enzyme, SDS-PAGE); Ruminiclostridium cellulolyticum [Gaudin 2000]
- 95000 Da (SDS-PAGE); Caecomyces sp. CR4 [Matsui 2008]
- 96000 Da (gel filtration); Catharanthus roseus [Sanwal 1999]
- 96000 Da (x * 96000, SDS-PAGE); Artemia salina [Zin 2014]
- 96798 Da (x * 96798, calculated from sequence); Cellulomonas flavigena [Mejia-Castillo 2008]
- 98466 Da (x * 98466, calculated); Alicyclobacillus vulcanalis [Boyce 2015]

pH optimum:
- pH optima of chimeric mutant enzymes, overview; Rasamsonia emersonii, Stegonsporium opalus [Zheng 2018]
- recombinant Bgl7A has three activity peaks at pH 1.5, pH 3.5, and pH 5.0, the last is the highest; Bispora sp. MEY-1 [Luo 2010]
- 1.8; Saccharolobus solfataricus [Huang 2005a, Huang 2005b]
- 10; Bacillus sp. (in: Bacteria), Thermothelomyces thermophilus [Kim 2005, Phadtare 2017]
- 2.8 (and a second optimum at pH 3.2, endoglucanase B); Athelia rolfsii [Lachke 1988]
- 3 (chimeric fusion protein CelA-SSO1949-CelA, that consists of 70 amino acids CelA followed by 163 amino acids SSO1949 and 29 amino acids CelA); Thermotoga maritima, Saccharolobus solfataricus [Kufner 2013]
- 3 (hybrid protein (CelA-SSO1949-CelA) based on beta-endoglucanase from Sulfolobus solfataricus P2 and beta-endoglucanase from Thermotoga maritima); Saccharolobus solfataricus [Kufner 2013]
- 3.2 (and a second optimum at pH 2.8, endoglucanase B); Athelia rolfsii [Lachke 1988]
- 3.5; Saccharolobus solfataricus, Aspergillus niger, Cryptopygus antarcticus [Maurelli 2008, Rawat 2015, Song 2017]
- 3.5 (carboxymethyl cellulase activity of the fusion enzyme (EG-M-Xyn) of endoglucanase (cellulase) from Teleogryllus emma and xylanase from Thermomyces lanuginosus and of the parental endoglucanase); Teleogryllus emma [Chen 2018b]
- 3.5 (endoglucanase I and II); Neurospora crassa [Yazdi 1990]
- 3.5 (maximum carboxymethyl cellulase activity at); Cryptococcus sp. S-2 [Thongekkaew 2008]
- 3.6-4.5; Alicyclobacillus vulcanalis [Boyce 2015]
- 3.8-4; Aspergillus niger [Hurst 1977]
- 3.9-4.9; Talaromyces verruculosus [Merzlov 2015]
- 4; Aspergillus niger, Irpex lacteus, Streptomyces sp., Thermochaetoides thermophila, Bacillus subtilis, Phanerodontia chrysosporium, Thermoascus aurantiacus [Lachke 1988, Okada 1985, Kanda 1980, Park 2001, Li 2003a, Rawat 2012, Huy 2016a, Dave 2015, Li 2003b, Huy 2016b, Zhou 2017, Godoy 2018]
- 4 (endoglucanase A and C); Athelia rolfsii [Lachke 1988]
- 4 (endoglucanase II); Trichoderma viride [Voragen 1988]
- 4 (hydrolysis of carboxymethylcellulose); Aspergillus niger [Okada 1988]
- 4 (recombinant enzyme); Saccharolobus shibatae [Boyce 2018]
- 4 (recombinant enzyme from Sulfolobus solfataricus); Saccharolobus solfataricus [Girfoglio 2012]
- 4 (recombinant wild-type enzyme); Rasamsonia emersonii [Zheng 2018]
- 4-5; Robillarda sp., Irpex lacteus, Thermothielavioides terrestris [Uziie 1987, Kanda 1976, Gao 2017]
- 4-6; Mucor circinelloides [Saha 2004]
- 4-7; Gecarcoidea natalis [Allardyce 2008]
- 4.2 (cellulase B); Coniophora cerebella [Goksoyr 1980]
- 4.2 (hydrolysis of carboxymethyl cellulose); Trichoderma viride [Liu 2006a]
- 4.2 (hydrolysis of filter paper); Thermothelomyces heterothallicus [Sen 1982]
- 4.2 (wild-type CtGH5); Acetivibrio thermocellus [Nath 2019]
- 4.4; Lenzites trabea, Aspergillus oryzae [Herr 1978, Javed 2008]
- 4.4-4.8 (substrate: carboxymethyl cellulose, endo-beta-1,4-glucanase EG27); Ampullaria crossean [Li 2005]
- 4.5; Niallia circulans, Beltraniella portoricensis, Saccharolobus solfataricus, Rasamsonia emersonii, Thermoascus aurantiacus, Aspergillus fumigatus, Paenibacillus sp. Y2, Acetivibrio thermocellus, uncultured bacterium, Bacillus subtilis [Kim 1995, Baba 2005, Klose 2012, Wang 2014, Kawamori 1987, Moretti 2012, Lee 2017, Jeng 2019, Zhao 2018, Ma 2020]
- 4.5 (cellulase I); Fusarium verticillioides [Matsumoto 1974]
- 4.5 (endoglucanase III); Neurospora crassa [Yazdi 1990]
- 4.5 (endoglucanase V and VI); Trichoderma viride [Voragen 1988]
- 4.5 (hydrolysis of carboxymethylcellulose); Aspergillus terreus [Garg 1982]
- 4.5 (mature enzyme and enzyme containing signal peptide); Komagataeibacter xylinus [Koo 1998]
- 4.5 (native enzyme); Thermotoga maritima [Kufner 2013]
- 4.5-5; Trichoderma viride [Okada 1975a]
- 4.5-5 (cellulase I, II and III); Thermoascus aurantiacus [Shepherd 1988]
- 4.5-5 (cellulase III); Trichoderma viride [Okada 1976]
- 4.5-6; Phanerodontia chrysosporium [Huy 2016a]
- 4.5-8 (glutathione-S-transferase/carboxymethylcellulase fusion protein); Komagataeibacter xylinus [Koo 1998]
- 4.6; Bacillus cellulyticus K-12 [Lee 1999]
- 4.6 (hydrolysis of cotton); Thermothelomyces heterothallicus [Sen 1982]
- 4.6-5 (recombinant Cel5A (C1 and C2) from Saccharomyces cerevisiae); Trichoderma reesei [Qin 2008]
- 4.7 (cellulase A); Coniophora cerebella [Goksoyr 1980]
- 4.8; Chrysosporium lucknowense, Aspergillus fumigatus, Thermothelomyces thermophilus, Thermotoga maritima [Bukhtojarov 2004b, Mehboob 2014, Roy 1990, Datta 2010]
- 4.8 (assay at); Bacillus licheniformis, Aspergillus niger, Talaromyces pinophilus, Trichoderma reesei [Ximenes 2010, Bose 2011, Hideno 2011, Ximenes 2011, Zanchetta 2018]
- 4.8 (hydrolysis of carboxymethylcellulose); Thermothelomyces heterothallicus [Sen 1982]
- 5; Aspergillus nidulans, Aspergillus niger, Aspergillus flavus, Aspergillus oryzae, Aspergillus terreus, Aspergillus parasiticus, Aspergillus carneus, Aspergillus brevipes, Aspergillus spectabilis, Trichoderma viride, Thermomyces lanuginosus, Trichoderma sp., Chrysosporium lucknowense, Trichoderma longibrachiatum, Acidothermus cellulolyticus, Trametes hirsuta, Aspergillus aculeatus, Teleogryllus emma, Rhizobium leguminosarum bv. trifolii, Bispora sp. MEY-1, Rhizopus arrhizus, Bacillus sp. (in: Bacteria), Sclerotinia sclerotiorum, Fusarium oxysporum, Thermothelomyces thermophilus, Ganoderma lucidum, Trichoderma koningii, Aspergillus fischeri, Aspergillus fumigatus, Trichoderma atroviride, Paenibacillus sp. M33, Stachybotrys chartarum, Bellamya chinensis laeta, Ampullaria crossean, uncultured microorganism, Rhodococcus sp., Fomitopsis palustris, Aspergillus tubingensis, Amphobotrys ricini, Gloeophyllum trabeum, uncultured bacterium, Thermochaetoides thermophila [Sharma 1991, Yoshigi 1988, Olutiola 1982, Sul 2004, Bukhtojarov 2004b, Saad 2004, Sun 2007, Nozaki 2007, Naika 2007, Kim 2008b, Robledo 2008, Luo 2010, Kupski 2014, Zhang 2012, Chahed 2014, Olajuyigbe 2016, Bala 2016, Manavalan 2015, Ge 2015, Liu 2015, Moretti 2012, Vandamme 1982, Huang 2017, Segato 2017, Kanchanadumkerng 2017]
- 5; further papers [You 2016, Ueda 2016, Su 2017, Cheng 2016, Zeng 2018, Cha 2018, Prajapati 2018, Silva 2018, Berto 2019, Khalili Ghadikolaei 2018, Hua 2018]
- 5 (51000 Da subunit from the multicomponent cellulase complexes); Acetivibrio thermocellus [Mori 1992]
- 5 (CMCase I); Robillarda sp. [Yoshigi 1988]
- 5 (and a lower peak at about pH 7.2); Coleus scutellarioides [Wang 1994]

References:
[Voragen 1988] Voragen, A.G.J.; Beldman, G.; Rombouts, F.M. Cellulases of a mutant strain of Trichoderma viride QM 9414 (1988), Methods Enzymol., 160, 243-251.
[Shepherd 1988] Shepherd, M.G.; Cole, A.L.; Tong, C.C. Cellulases from Thermoascus aurantiacus (1988), Methods Enzymol., 160, 300-307.
[Mori 1992] Mori, Y. Purification and characterization of an endoglucanase from the cellulosomes (multicomponent cellulase complexes) of Clostridium thermocellum (1992), Biosci. Biotechnol. Biochem., 56, 1198-1203.
[Yazdi 1990] Yazdi, M.T.; Radford, A.; Keen, J.N.; Woodward, J.R. Cellulase production by Neurospora crassa: purification and characterization of cellulolytic enzymes (1990), Enzyme Microb. Technol., 12, 120-123.
[Robson 1989] Robson, L.M.; Chambliss, G.H. Cellulases of bacterial origin (1989), Enzyme Microb. Technol., 11, 626-644.
[Sharma 1991] Sharma, S.; Sandhu, D.K.; Bagga, P.S. Physical characterization of isoenzymes of endo-beta-1,4-glucanase and beta-1,4-glucosidase from Aspergillus species (1991), FEMS Microbiol. Lett., 79, 99-104.
[Ng 1988] Ng, T.K.; Zeikus, J.G. Endoglucanase from Clostridium thermocellum (1988), Methods Enzymol., 160, 351-355.
[Lachke 1988] Lachke, A.H.; Deshpande, M.V. Sclerotium rolfsii: status in cellulase research (1988), FEMS Microbiol. Rev., 54, 177-194.
[Okada 1988] Okada, G. Cellulase of Aspergillus niger (1988), Methods Enzymol., 160, 259-264.
[Yoshigi 1988] Yoshigi, N.; Taniguchi, H.; Sasaki, T. Purification and properties of a new endo-cellulase from Robillarda sp. Y-20 (1988), Agric. Biol. Chem., 52, 1389-1396.
[Uziie 1987] Uziie, M.; Sasaki, T. Purification and properties of cellulase enzymes from Robillarda sp. Y-20 (1987), Enzyme Microb. Technol., 9, 459-465.
[Okada 1985] Okada, G. Purification and properties of a cellulase from Aspergillus niger (1985), Agric. Biol. Chem., 49, 1257-1265.
[Fukumori 1985] Fukumori, F.; Kudo, T.; Horikoshi, K. Purification and properties of a cellulase from alkalophilic Bacillus sp. No. 1139 (1985), J. Gen. Microbiol., 131, 3339-3345.
[Olutiola 1982] Olutiola, P.O. Characterization of cellulase from Humicola lanuginosa (1982), Experientia, 38, 1332-1333.
[Sen 1982] Sen, S.; Abraham, T.K.; Chakrabarty, S.L. Characteristics of the cellulase produced by Myceliophthora thermophila D-14 (1982), Can. J. Microbiol., 28, 271-277.
[Garg 1982] Garg, S.K.; Neelakantan, S. Studies on the properties of cellulase enzyme from Aspergillus terreus GN1 (1982), Biotechnol. Bioeng., 24, 737-742.
[Goksoyr 1980] Goksoyr, J.; Eriksen, J. Cellulases (1980), Econ. Microbiol., 5, 283-330.
[Kanda 1980] Kanda, T.; Wakabayashi, K.; Nisizawa, K. Purification and properties of a lower-molecular-weight endo-cellulase from Irpex lacteus (Polyporus tulipiferae) (1980), J. Biochem., 87, 1625-1634.
[Herr 1978] Herr, D.; Baumer, F.; Dellweg, H. Purification and properties of an extracellular endo-1,4-beta-glucanase from Lenzites trabea (1978), Arch. Microbiol., 117, 287-292.
[Hurst 1977] Hurst, P.L.; Nielsen, J.; Sullivan, P.A.; Shepherd, M.G. Purification and properties of a cellulase from Aspergillus niger (1977), Biochem. J., 165, 33-41.
[Okada 1975a] Okada, G. Enzymatic studies on a cellulase system of Trichoderma viride. II. Purification and properties of two cellulases (1975), J. Biochem., 77, 33-42.
[Okada 1976] Okada, G. Enzymatic studies on a cellulase system of Trichoderma viride. IV. Purification and properties of a less-random type cellulase (1976), J. Biochem., 80, 913-922.
[Kanda 1976] Kanda, T.; Wakabayashi, K.; Nisizawa, K. Purification and properties of an endo-cellulase of avicelase type from Irpex lacteus (Polyporus tulipiferae) (1976), J. Biochem., 79, 977-988.
[Matsumoto 1974] Matsumoto, K.; Endo, Y.; Tamiya, N.; Kano, M.; Miyauchi, K.; Abe, J. Studies on cellulase produced by the phytopathogens. Purification and enzymatic properties of cellulase of Fusarium moniliforme (1974), J. Biochem., 76, 563-572.
[Lee 1999] Lee, T.K.; Kim, C.H. Molecular cloning and expression of an endo-beta-1,4-D-glucanase I (avicelase I) gene from Bacillus cellulolyticus K-12 and characterization of the recombinant enzyme (1999), Appl. Biochem. Biotechnol., 80, 121-125.
[Koo 1998] Koo, H.M.; Song, S.H.; Pyun, Y.R.; Kim, Y.S. Expression and characterization of CMCax having beta-1,4-endoglucanase activity fom Acetobacter xylinum (1998), J. Biochem. Mol. Biol., 31, 53-57.
[Wood 1995] Wood, T.M.; Wilson, C.A.; McCrae, S.I. The cellulase system of the anaerobic rumen fungus Neocallimastix frontalis: studies on the properties of fractions rich in endo-(1->4)-beta-D-glucanase activity (1995), Appl. Microbiol. Biotechnol., 44, 177-184.
[Kim 1995] Kim, C.H. Characterization and substrate specificity of an endo-beta-1,4-D-glucanase I (avicelase I) from an extracellular multienzyme complex of Bacillus circulans (1995), Appl. Environ. Microbiol., 61, 959-965.
[Wang 1994] Wang, Y.; Craker, L.E.; Mao, Z. Purification and characterization of cellulase from leaf abscission zones of coleus (1994), Plant Physiol. Biochem., 32, 467-472.
[Sanwal 1999] Sanwal, S.G.G. Purification and characterization of a cellulase from Catharanthus roseus stems (1999), Phytochemistry, 52, 7-13.
[Park 2001] Park, C.s.; Kawaguchi, T.; Sumitani, J.i.; Arai, M. Purification and characterization of cellulases (CBH I and EGL 1) produced by thermophilic microorganism Streptomyces sp. M23 (2001), Appl. Biol. Sci., 7, 27-35.
[Li 2003a] Li, D.C.; Lu, M.; Li, Y.L.; Lu, J. Purification and characterization of an endocellulase from the thermophilic fungus Chaetomium thermophilum CT2 (2003), Enzyme Microb. Technol., 33, 932-937.
[Gaudin 2000] Gaudin, C.; Belaich, A.; Champ, S.; Belaich, J.P. CelE, a multidomain cellulase from Clostridium cellulolyticum: a key enzyme in the cellulosome? (2000), J. Bacteriol., 182, 1910-1915.
[Li 2005] Li, Y.H.; Guo, R.; Yin, Q.Y.; Ding, M.; Zhang, S.L.; Xu, G.J.; Zhao, F.K. Purification and characterization of two endo-beta-1,4-glucanases from mollusca, Ampullaria crossean (2005), Acta Biochim. Biophys. Sin., 37, 702-708.
[Sul 2004] Sul, O.J.; Kim, J.H.; Park, S.J.; Son, Y.J.; Park, B.R.; Chung, D.K.; Jeong, C.S.; Han, I.S. Characterization and molecular cloning of a novel endoglucanase from Trichoderma sp. C-4 (2004), Appl. Microbiol. Biotechnol., 66, 63-70.
[Bukhtojarov 2004b] Bukhtojarov, F.E.; Ustinov, B.B.; Salanovich, T.N.; Antonov, A.I.; Gusakov, A.V.; Okunev, O.N.; Sinitsyn, A.P. Cellulase complex of the fungus Chrysosporium lucknowense: isolation and characterization of endoglucanases and cellobiohydrolases (2004), Biokhimiya, 69, 542-551.
[Baba 2005] Baba, Y.; Shimonaka, A.; Koga, J.; Murashima, K.; Kubota, H.; Kono, T. Purification and characterization of a new endo-1,4-beta-D-glucanase from Beltraniella portoricensis (2005), Biosci. Biotechnol. Biochem., 69, 1198-1201.
[Kim 2005] Kim, J.Y.; Hur, S.H.; Hong, J.H. Purification and characterization of an alkaline cellulase from a newly isolated alkalophilic Bacillus sp. HSH-810 (2005), Biotechnol. Lett., 27, 313-316.
[Saad 2004] Saad, R.R.; Fawzi, E.M. Purification and some properties of an extracellular 1,4-beta-endoglucanase from Trichoderma longibrachiatum (2004), New Egypt. J. Microbiol., 8, 1-9.
[Saha 2004] Saha, B.C. Production, purification and properties of endoglucanase from a newly isolated strain of Mucor circinelloides (2004), Proc. Biochem., 39, 1871-1876.
[Liu 2006a] Liu, J.; Xia, W. Purification and characterization of a bifunctional enzyme with chitosanase and cellulase activity from commercial cellulase (2006), Biochem. Eng. J., 30, 82-87.
[Sun 2007] Sun, Y.; Cheng, J.J.; Himmel, M.E.; Skory, C.D.; Adney, W.S.; Thomas, S.R.; Tisserat, B.; Nishimura, Y.; Yamamoto, Y.T. Expression and characterization of Acidothermus cellulolyticus E1 endoglucanase in transgenic duckweed Lemna minor 8627 (2007), Biores. Technol., 98, 2866-2872.
[Nozaki 2007] Nozaki, K.; Seki, T.; Matsui, K.; Mizuno, M.; Kanda, T.; Amano, Y. Structure and characteristics of an endo-beta-1,4-glucanase, isolated from Trametes hirsuta, with high degradation to crystalline cellulose (2007), Biosci. Biotechnol. Biochem., 71, 2375-2382.
[Mejia-Castillo 2008] Mejia-Castillo, T.; Hidalgo-Lara, M.E.; Brieba, L.G.; Ortega-Lopez, J. Purification, characterization and modular organization of a cellulose-binding protein, CBP105, a processive beta-1,4-endoglucanase from Cellulomonas flavigena (2008), Biotechnol. Lett., 30, 681-687.
[Naika 2007] Naika, G.S.; Kaul, P.; Prakash, V. Purification and characterization of a new endoglucanase from Aspergillus aculeatus (2007), J. Agric. Food Chem., 55, 7566-7572.
[Qin 2008] Qin, Y.; Wei, X.; Liu, X.; Wang, T.; Qu, Y. Purification and characterization of recombinant endoglucanase of Trichoderma reesei expressed in Saccharomyces cerevisiae with higher glycosylation and stability (2008), Protein Expr. Purif., 58, 162-167.
[Javed 2008] Javed, M.R.; Rashid, M.H.; Nadeem, H.; Riaz, M.; Perveen, R. Catalytic and Thermodynamic Characterization of Endoglucanase (CMCase) from Aspergillus oryzae cmc-1 (2008), Appl. Biochem. Biotechnol., 157, 483-497.
[Hilterhaus 2008] Hilterhaus, L.; Minow, B.; Mueller, J.; Berheide, M.; Quitmann, H.; Katzer, M.; Thum, O.; Antranikian, G.; Zeng, A.P.; Liese, A. Practical application of different enzymes immobilized on sepabeads (2008), Bioprocess Biosyst. Eng., 31, 163-171.
[Sakamoto 2008] Sakamoto, K.; Uji, S.; Kurokawa, T.; Toyohara, H. Immunohistochemical, in situ hybridization and biochemical studies on endogenous cellulase of Corbicula japonica (2008), Comp. Biochem. Physiol. B, 150, 216-221.
[Kim 2008b] Kim, N.; Choo, Y.M.; Lee, K.S.; Hong, S.J.; Seol, K.Y.; Je, Y.H.; Sohn, H.D.; Jin, B.R. Molecular cloning and characterization of a glycosyl hydrolase family 9 cellulase distributed throughout the digestive tract of the cricket Teleogryllus emma (2008), Comp. Biochem. Physiol. B, 150, 368-376.
[Matsui 2008] Matsui, H.; Ban-Tokuda, T. Studies on carboxymethyl cellulase and xylanase activities of anaerobic fungal isolate CR4 from the bovine rumen (2008), Curr. Microbiol., 57, 615-619.
[Maurelli 2008] Maurelli, L.; Giovane, A.; Esposito, A.; Moracci, M.; Fiume, I.; Rossi, M.; Morana, A. Evidence that the xylanase activity from Sulfolobus solfataricus Oalpha is encoded by the endoglucanase precursor gene (sso1354) and characterization of the associated cellulase activity (2008), Extremophiles, 12, 689-700.
[Allardyce 2008] Allardyce, B.J.; Linton, S.M. Purification and characterisation of endo-beta-1,4-glucanase and laminarinase enzymes from the gecarcinid land crab Gecarcoidea natalis and the aquatic crayfish Cherax destructor (2008), J. Exp. Biol., 211, 2275-2287.
[Robledo 2008] Robledo, M.; Jimenez-Zurdo, J.I.; Velazquez, E.; Trujillo, M.E.; Zurdo-Pineiro, J.L.; Ramirez-Bahena, M.H.; Ramos, B.; Diaz-Minguez, J.M.; Dazzo, F.; Martinez-Molina, E.; Mateos, P.F. Rhizobium cellulase CelC2 is essential for primary symbiotic infection of legume host roots (2008), Proc. Natl. Acad. Sci. USA, 105, 7064-7069.
[Thongekkaew 2008] Thongekkaew, J.; Ikeda, H.; Masaki, K.; Iefuji, H. An acidic and thermostable carboxymethyl cellulase from the yeast Cryptococcus sp. S-2: purification, characterization and improvement of its recombinant enzyme production by high cell-density fermentation of Pichia pastoris (2008), Protein Expr. Purif., 60, 140-146.
[Luo 2010] Luo, H.; Yang, J.; Yang, P.; Li, J.; Huang, H.; Shi, P.; Bai, Y.; Wang, Y.; Fan, Y.; Yao, B. Gene cloning and expression of a new acidic family 7 endo-beta-1,3-1,4-glucanase from the acidophilic fungus Bispora sp. MEY-1 (2010), Appl. Microbiol. Biotechnol., 85, 1015-1023.
[Ximenes 2010] Ximenes, E.; Kim, Y.; Mosier, N.; Dien, B.; Ladisch, M. Inhibition of cellulases by phenols (2010), Enzyme Microb. Technol., 46, 170-176.
[Bose 2011] Bose, S.; Barnes, C.A.; Petrich, J.W. Enhanced stability and activity of cellulase in an ionic liquid and the effect of pretreatment on cellulose hydrolysis (2011), Biotechnol. Bioeng., 109, 434-443.
[Hideno 2011] Hideno, A.; Inoue, H.; Tsukahara, K.; Yano, S.; Fang, X.; Endo, T.; Sawayama, S. Production and characterization of cellulases and hemicellulases by Acremonium cellulolyticus using rice straw subjected to various pretreatments as the carbon source (2011), Enzyme Microb. Technol., 48, 162-168.
[Ximenes 2011] Ximenes, E.; Kim, Y.; Mosier, N.; Dien, B.; Ladisch, M. Deactivation of cellulases by phenols (2011), Enzyme Microb. Technol., 48, 54-60.
[Graham 2011] Graham, J.E.; Clark, M.E.; Nadler, D.C.; Huffer, S.; Chokhawala, H.A.; Rowland, S.E.; Blanch, H.W.; Clark, D.S.; Robb, F.T. Identification and characterization of a multidomain hyperthermophilic cellulase from an archaeal enrichment (2011), Nat. Commun., 2, 375.
[Girfoglio 2012] Girfoglio, M.; Rossi, M.; Cannio, R. Cellulose degradation by Sulfolobus solfataricus requires a cell-anchored endo-beta-1-4-glucanase (2012), J. Bacteriol., 194, 5091-5100.
[Huang 2005a] Huang, Y.; Krauss, G.; Cottaz, S.; Driguez, H.; Lipps, G. A highly acid-stable and thermostable endo-beta-glucanase from the thermoacidophilic archaeon Sulfolobus solfataricus (2005), Biochem. J., 385, 581-588.
[Klose 2012] Klose, H.; Röder, J.; Girfoglio, M.; Fischer, R.; Commandeur, U. Hyperthermophilic endoglucanase for in planta lignocellulose conversion (2012), Biotechnol. Biofuels, 5, 63.
[Kufner 2013] Kufner, K.; Lipps, G. Construction of a chimeric thermoacidophilic beta-endoglucanase (2013), BMC Biochem., 14, 11.
[Kupski 2014] Kupski, L.; Pagnussatt, F.A.; Buffon, J.G.; Furlong, E.B. Endoglucanase and total cellulase from newly isolated Rhizopus oryzae and Trichoderma reesei: production, characterization, and thermal stability (2014), Appl. Biochem. Biotechnol., 172, 458-468.
[Wang 2014] Wang, K.; Luo, H.; Bai, Y.; Shi, P.; Huang, H.; Xue, X.; Yao, B. A thermophilic endo-1,4-beta-glucanase from Talaromyces emersonii CBS394.64 with broad substrate specificity and great application potentials (2014), Appl. Microbiol. Biotechnol., 98, 7051-7060.
[Zin 2014] Zin, H.W.; Park, K.H.; Choi, T.J. Purification and characterization of a carboxymethyl cellulase from Artemia salina (2014), Biochem. Biophys. Res. Commun., 443, 194-199.
[Zhang 2012] Zhang, G.; Li, S.; Xue, Y.; Mao, L.; Ma, Y. Effects of salts on activity of halophilic cellulase with glucomannanase activity isolated from alkaliphilic and halophilic Bacillus sp. BG-CS10 (2012), Extremophiles, 16, 35-43.
[Rawat 2012] Rawat, R.; Tewari, L. Purification and characterization of an acidothermophilic cellulase enzyme produced by Bacillus subtilis strain LFS3 (2012), Extremophiles, 16, 637-644.
[Chahed 2014] Chahed, H.; Ezzine, A.; Mlouka, A.B.; Hardouin, J.; Jouenne, T.; Marzouki, M.N. Biochemical characterization, molecular cloning, and structural modeling of an interesting beta-1,4-glucanase from Sclerotinia sclerotiorum (2014), Mol. Biotechnol., 56, 340-350.
[Rawat 2015] Rawat, R.; Kumar, S.; Chadha, B.S.; Kumar, D.; Oberoi, H.S. An acidothermophilic functionally active novel GH12 family endoglucanase from Aspergillus niger HO: purification, characterization and molecular interaction studies (2015), Antonie Van Leeuwenhoek, 107, 103-117.
[Mehboob 2014] Mehboob, N.; Asad, M.J.; Asgher, M.; Gulfraz, M.; Mukhtar, T.; Mahmood, R.T. Exploring thermophilic cellulolytic enzyme production potential of Aspergillus fumigatus by the solid-state fermentation of wheat straw (2014), Appl. Biochem. Biotechnol., 172, 3646-3655.
[Boyce 2015] Boyce, A.; Walsh, G. Characterisation of a novel thermostable endoglucanase from Alicyclobacillus vulcanalis of potential application in bioethanol production (2015), Appl. Microbiol. Biotechnol., 99, 7515-7525.
[Olajuyigbe 2016] Olajuyigbe, F.; Nlekerem, C.; Ogunyewo, O. Production and characterization of highly thermostable beta-glucosidase during the biodegradation of methyl cellulose by Fusarium oxysporum (2016), Biochem. Res. Int., 2016, 3978124.
[Bala 2016] Bala, A.; Singh, B. Cost-effective production of biotechnologically important hydrolytic enzymes by Sporotrichum thermophile (2016), Bioprocess Biosyst. Eng., 39, 181-191.
[Gaur 2015] Gaur, R.; Tiwari, S. Isolation, production, purification and characterization of an organic-solvent-thermostable alkalophilic cellulase from Bacillus vallismortis RG-07 (2015), BMC Biotechnol., 15, 19.
[Manavalan 2015] Manavalan, T.; Manavalan, A.; Thangavelu, K.P.; Heese, K. Characterization of a novel endoglucanase from Ganoderma lucidum (2015), J. Basic Microbiol., 55, 761-771.
[Huy 2016a] Huy, N.D.1; Nguyen, C.L.; Park, H.S.; Loc, N.H.; Choi, M.S.; Kim, D.H.; Seo, J.W.; Park, S.M. Characterization of a novel manganese dependent endoglucanase belongs in GH family 5 from Phanerochaete chrysosporium (2016), J. Biosci. Bioeng., 121, 154-159.
[Ge 2015] Ge, F.; Shi, B.; Tang, Y.; zhu, L.; Tao, Y. Isolation, purification, and enzymatic properties of cellulase system in mutant strain Trichoderma koningii SG0026 (2015), Mod. Food Sci. Technol., 31, 149-155.
[Liu 2015] Liu, Y.; Dun, B.; Shi, P.; Ma, R.; Luo, H.; Bai, Y.; Xie, X.; Yao, B. A novel GH7 endo-beta-1,4-glucanase from Neosartorya fischeri P1 with good thermostability, broad substrate specificity and potential application in the brewing industry (2015), PLoS ONE, 10, e0137485.
[Roy 1990] Roy, S. K.; S. K. Dey; S. K. Raha; Chakrabarty, S.L. Purification and properties of an extracellular endoglucanase from Myceliophthora thermophila D-14 (ATCC 48104) (1990), J. Gen. Microbiol., 136, 1967-1971.
[Kawamori 1987] Kawamori, M.; Takayama, K.; Takasawa, S. Production of cellulases by a thermophilic fungus, Thermoascus aurantiacus a-131f (1987), Agric. Biol. Chem., 51, 647-654 .
[Huang 2005b] Huang, Y.; Krauss, G.; Cottaz, S.; Driguez, H.; Lipps, G. A highly acid-stable and thermostable endo-beta-glucanase from the thermoacidophilic archaeon Sulfolobus solfataricus (2005), Biochem. J., 15, 581-588 .
[Merzlov 2015] Merzlov, D.A.; Zorov, I.N.; Dotsenko, G.S.; Denisenko, Y.A.; Rozhkova, A.M.; Satrutdinov, A.D.; Rubtsova, E.A.; Kondratieva, E.G.; Sinitsyn, A.P. Properties of enzyme preparations and homogeneous enzymes - endoglucanases EG2 Penicillium verruculosum and LAM Myceliophthora thermophila (2015), Biochemistry (Moscow), 80, 473-482 .
[Dave 2015] Dave, B.; Sudhir, A.; Subramanian, R. Purification and properties of an endoglucanase from Thermoascus aurantiacus (2015), Biotechnol. Rep., 6, 85-90 .
[Moretti 2012] Moretti, M.M.; Bocchini-Martins, D.A.; Silva, R.D.; Rodrigues, A.; Sette, L.D.; Gomes, E. Selection of thermophilic and thermotolerant fungi for the production of cellulases and xylanases under solid-state fermentation (2012), Braz. J. Microbiol., 43, 1062-1071 .
[Li 2003b] Li, D.; Lu, M.; Li, Y.; Lu, J. Purification and characterization of an endocellulase from the thermophilic fungus Chaetomium thermophilum CT2 (2003), Enzyme Microb. Technol., 33, 932-937 .
[Huy 2016b] Huy, N.D.; Nguyen, C.L.; Park, H.S.; Loc, N.H.; Choi, M.S.; Kim, D.H.; Seo, J.W.; Park, S.M. Characterization of a novel manganese dependent endoglucanase belongs in GH family 5 from Phanerochaete chrysosporium (2016), J. Biosci. Bioeng., 121, 154-159 .
[Vandamme 1982] Vandamme, E.J.; Logghe, J.; Geeraerts, H.A. Cellulase activity of a thermophilic Aspergillus fumigatus (Fresenius) strain (1982), J. Chem. Technol. Biotechnol., 32, 968-974 .
[Huang 2017] Huang, X.M.; Li, Q.Q.; Chen, X.L.; Fan, J.X.; Xu, X.H.; Sun, X.D.; Li, D.Y.; Zhao, H.X. Expression and characteristics of an endoglucanase from Trichoderma atroviride (TaEGII) in Saccharomyces cerevisiae (2017), Appl. Biochem. Biotechnol., 182, 1158-1170 .
[Segato 2017] Segato, F.; Dias, B.; Berto, G.L.; de Oliveira, D.M.; De Souza, F.H.M.; Citadini, A.P.; Murakami, M.T.; Damasio, A.R.L.; Squina, F.M.; Polikarpov, I. Cloning, heterologous expression and biochemical characterization of a non-specific endoglucanase family 12 from Aspergillus terreus NIH2624 (2017), Biochim. Biophys. Acta, 1865, 395-403 .
[Gao 2017] Gao, J.; Huang, J.W.; Li, Q.; Liu, W.; Ko, T.P.; Zheng, Y.; Xiao, X.; Kuo, C.J.; Chen, C.C.; Guo, R.T. Characterization and crystal structure of a thermostable glycoside hydrolase family 45 1,4-beta-endoglucanase from Thielavia terrestris (2017), Enzyme Microb. Technol., 99, 32-37 .
[Datta 2010] Datta, S.; Holmes, B.; Park, J.; Chen, Z.; Dibble, D.; Hadi, M.; Blanch, H.; Simmons, B.; Sapra, R. Ionic liquid tolerant hyperthermophilic cellulases for biomass pretreatment and hydrolysis (2010), Green Chem., 12, 338-345 .
[Phadtare 2017] Phadtare, P.; Joshi, S.; Satyanarayana, T. Recombinant thermo-alkali-stable endoglucanase of Myceliopthora thermophila BJA (rMt-egl) Biochemical characteristics and applicability in enzymatic saccharification of agro-residues (2017), Int. J. Biol. Macromol., 104, 107-116 .
[Song 2017] Song, J.M.; Hong, S.K.; An, Y.J.; Kang, M.H.; Hong, K.H.; Lee, Y.H.; Cha, S.S. Genetic and structural characterization of a thermo-tolerant, cold-active, and acidic endo-beta-1,4-glucanase from Antarctic springtail, Cryptopygus antarcticus (2017), J. Agric. Food Chem., 65, 1630-1640 .
[Lee 2017] Lee, J.; Seo, G.; An, S.; Kim, H. A cold-active acidophilic endoglucanase of Paenibacillus sp. Y2 isolated from soil in an alpine region (2017), J. Appl. Biol. Chem., 60, 257-263 .
[Kanchanadumkerng 2017] Kanchanadumkerng, P.; Sakka, M.; Sakka, K.; Wiwat, C. Characterization of endoglucanase from Paenibacillus sp. M33, a novel isolate from a freshwater swamp forest (2017), J. Basic Microbiol., 57, 121-131 .
[Zhou 2017] Zhou, Q.; Ji, P.; Zhang, J.; Li, X.; Han, C. Characterization of a novel thermostable GH45 endoglucanase from Chaetomium thermophilum and its biodegradation of pectin (2017), J. Biosci. Bioeng., 124, 271-276 .
[You 2016] You, S.; He, Y.; Zhu, B.; Wang, B.; Li, D.; Peng, R.; Yao, Q. Expression, purification, biochemical characterization and structural modeling of an endo-beta-1,4-glucanase from Stachybotrys chartarum in Pichia pastoris (2016), J. Pure Appl. Microbiol., 10, 1-10 .
[Ueda 2016] Ueda, M.; Maruyama, T.; Kawasaki, K.; Nakazawa, M.; Sakaguchi, M. Purification, characterization, and gene cloning of a cold-adapted endo-1,4-beta-glucanase from Bellamya chinensis laeta (2016), Mol. Biotechnol., 58, 241-250 .
[Su 2017] Su, X.; Geng, X.; Fu, M.; Wu, Y.; Yin, L.; Zhao, F.; Chen, W. High-level expression and purification of a molluskan endoglucanase from Ampullaria crossean in Pichia pastoris (2017), Protein Expr. Purif., 139, 8-13 .
[Godoy 2018] Godoy, A.S.; Pereira, C.S.; Ramia, M.P.; Silveira, R.L.; Camilo, C.M.; Kadowaki, M.A.; Lange, L.; Busk, P.K.; Nascimento, A.S.; Skaf, M.S.; Polikarpov, I. Structure, computational and biochemical analysis of PcCel45A endoglucanase from Phanerochaete chrysosporium and catalytic mechanisms of GH45 subfamily C members (2018), Sci. Rep., 8, 3678 .
[Cheng 2016] Cheng, J.; Huang, S.; Jiang, H.; Zhang, Y.; Li, L.; Wang, J.; Fan, C. Isolation and characterization of a non-specific endoglucanase from a metagenomic library of goat rumen (2016), World J. Microbiol. Biotechnol., 32, 1-8 .
[Zeng 2018] Zeng, X.; Xue, D. Increasing of activity and thermostability of cold active butanol-tolerant endoglucanase from a marine Rhodococcus sp. under high concentrations of butanol condition (2018), 3 Biotech, 8, 265 .
[Zheng 2018] Zheng, F.; Vermaas, J.; Zheng, J.; Wang, Y.; Tu, T.; Wang, X.; Xie, X.; Yao, B.; Beckham, G.; Luo, H. Activity and thermostability of GH5 endoglucanase chimeras from mesophilic and thermophilic parents (2018), Appl. Environ. Microbiol., 85, e02079-18 .
[Cha 2018] Cha, J.H.; Yoon, J.J.; Cha, C.J. Functional characterization of a thermostable endoglucanase belonging to glycoside hydrolase family 45 from Fomitopsis palustris (2018), Appl. Microbiol. Biotechnol., 102, 6515-6523 .
[Prajapati 2018] Prajapati, B.P.; Kumar Suryawanshi, R.; Agrawal, S.; Ghosh, M.; Kango, N. Characterization of cellulase from Aspergillus tubingensis NKBP-55 for generation of fermentable sugars from agricultural residues (2018), Biores. Technol., 250, 733-740 .
[Zanchetta 2018] Zanchetta, A.; Dos Santos, A.C.F.; Ximenes, E.; da Costa Carreira Nunes, C.; Boscolo, M.; Gomes, E.; Ladisch, M.R. Temperature dependent cellulase adsorption on lignin from sugarcane bagasse (2018), Biores. Technol., 252, 143-149 .
[Silva 2018] Silva, T.P.; de Albuquerque, F.S.; Dos Santos, C.W.V.; Franco, M.; Caetano, L.C.; Pereira, H.J.V. Production, purification, characterization and application of a new halotolerant and thermostable endoglucanase of Botrytis ricini URM 5627 (2018), Biores. Technol., 270, 263-269 .
[Nath 2019] Nath, P.; Dhillon, A.; Kumar, K.; Sharma, K.; Jamaldheen, S.B.; Moholkar, V.S.; Goyal, A. Development of bi-functional chimeric enzyme (CtGH1-L1-CtGH5-F194A) from endoglucanase (CtGH5) mutant F194A and ?-1,4-glucosidase (CtGH1) from Clostridium thermocellum with enhanced activity and structural integrity (2019), Biores. Technol., 282, 494-501 .
[Jeng 2019] Jeng, W.Y.; Liu, C.I.; Lu, T.J.; Lin, H.J.; Wang, N.C.; Wang, A.H. Crystal structures of the C-terminally truncated endoglucanase Cel9Q from Clostridium thermocellum complexed with cellodextrins and Tris (2019), ChemBioChem, 20, 295-307 .
[Berto 2019] Berto, G.L.; Velasco, J.; Tasso Cabos Ribeiro, C.; Zanphorlin, L.M.; Noronha Domingues, M.; Tyago Murakami, M.; Polikarpov, I.; de Oliveira, L.C.; Ferraz, A.; Segato, F. Functional characterization and comparative analysis of two heterologous endoglucanases from diverging subfamilies of glycosyl hydrolase family 45 (2019), Enzyme Microb. Technol., 120, 23-35 .
[Khalili Ghadikolaei 2018] Khalili Ghadikolaei, K.; Gharechahi, J.; Haghbeen, K.; Akbari Noghabi, K.; Hosseini Salekdeh, G.; Shahbani Zahiri, H. A cold-adapted endoglucanase from camel rumen with high catalytic activity at moderate and low temperatures an anomaly of truly cold-adapted evolution in a mesophilic environment (2018), Extremophiles, 22, 315-326 .
[Chen 2018b] Chen, C.C.; Gao, G.J.; Kao, A.L.; Tsai, Z.C. Bi-functional fusion enzyme (EG-M-Xyn)EG-M-Xyn displaying endoglucanase and xylanase activities and its utility in improving lignocellulose degradation (2018), Int. J. Biol. Macromol., 111, 722-729 .
[Hua 2018] Hua, C.; Li, W.; Han, W.; Wang, Q.; Bi, P.; Han, C.; Zhu, L. Characterization of a novel thermostable GH7 endoglucanase from Chaetomium thermophilum capable of xylan hydrolysis (2018), Int. J. Biol. Macromol., 117, 342-349 .
[Zhao 2018] Zhao, J.; Guo, C.; Zhang, L.; Tian, C. Biochemical and functional characterization of a novel thermoacidophilic, heat and halo-ionic liquids tolerant endo-beta-1,4-glucanase from saline-alkaline lake soil microbial metagenomic DNA (2018), Int. J. Biol. Macromol., 118, 1035-1044 .
[Boyce 2018] Boyce, A.; Walsh, G. Expression and characterisation of a thermophilic endo-1,4-beta-glucanase from Sulfolobus shibatae of potential industrial application (2018), Mol. Biol. Rep., 45, 2201-2211 .
[Ma 2020] Ma, L.; Aizhan, R.; Wang, X.; Yi, Y.; Shan, Y.; Liu, B.; Zhou, Y.; Lue, X. Cloning and characterization of low-temperature adapted GH5-CBM3 endo-cellulase from Bacillus subtilis 1AJ3 and their application in the saccharification of switchgrass and coffee grounds (2020), AMB Express, 10, 42.